# References for The Autotransporter-2 (AT-2) Family (TC 1.B.40)

Ackermann, N., M. Tiller, G. Anding, A. Roggenkamp, and J. Heesemann. (2008). Contribution of trimeric autotransporter C-terminal domains of oligomeric coiled-coil adhesin (Oca) family members YadA, UspA1, EibA, and Hia to translocation of the YadA passenger domain and virulence of Yersinia enterocolitica. J. Bacteriol. 190: 5031-5043.
Aoki, E., D. Sato, K. Fujiwara, and M. Ikeguchi. (2017). Electrostatic Repulsion between Unique Arginine Residues is Essential for the Efficient In Vitro Assembly of the Transmembrane Domain of a Trimeric Autotransporter. Biochemistry. [Epub: Ahead of Print]
Bentancor, L.V., A. Camacho-Peiro, C. Bozkurt-Guzel, G.B. Pier, and T. Maira-Litrán. (2012). Identification of Ata, a multifunctional trimeric autotransporter of Acinetobacter baumannii. J. Bacteriol. 194: 3950-3960.
Desvaux, M., N.J. Parham, and I.R. Henderson. (2004). Type V protein secretion: simplicity gone awry? Curr Issues Mol Biol 6: 111-124.
El Tahir, Y. and M. Skurnik. (2001). YadA, the multifaceted Yersinia adhesin. Int. J. Med. Microbiol. 291: 209-218.
Forman, S., C.R. Wulff, T. Myers-Morales, C. Cowan, R.D. Perry, and S.C. Straley. (2008). yadBC of Yersinia pestis, a new virulence determinant for bubonic plague. Infect. Immun. 76: 578-587.
Grosskinsky, U., M. Schütz, M. Fritz, Y. Schmid, M.C. Lamparter, P. Szczesny, A.N. Lupas, I.B. Autenrieth, and D. Linke. (2007). A conserved glycine residue of trimeric autotransporter domains plays a key role in Yersinia adhesin A autotransport. J. Bacteriol. 189(24):9011-9019.
Hartmann, M.D., I. Grin, S. Dunin-Horkawicz, S. Deiss, D. Linke, A.N. Lupas, and B. Hernandez Alvarez. (2012). Complete fiber structures of complex trimeric autotransporter adhesins conserved in enterobacteria. Proc. Natl. Acad. Sci. USA 109: 20907-20912.
Jiang, X., T. Ruiz, and K.P. Mintz. (2011). The Extended Signal Peptide of the Trimeric Autotransporter EmaA of Aggregatibacter actinomycetemcomitans Modulates Secretion. J. Bacteriol. 193: 6983-6994.
Kiessling, A.R., A. Malik, and A. Goldman. (2019). Recent advances in the understanding of trimeric autotransporter adhesins. Med Microbiol Immunol. [Epub: Ahead of Print]
Leo, J.C., I. Grin, and D. Linke. (2012). Type V secretion: mechanism(s) of autotransport through the bacterial outer membrane. Philos Trans R Soc Lond B Biol Sci 367: 1088-1101.
Lu, Q., Y. Xu, Q. Yao, M. Niu, and F. Shao. (2015). A polar-localized iron-binding protein determines the polar targeting of Burkholderia BimA autotransporter and actin tail formation. Cell Microbiol 17: 408-424.
Meng, G., N.K. Surana, J.W. St Geme, 3rd, and G. Waksman. (2006). Structure of the outer membrane translocator domain of the Haemophilus influenzae Hia trimeric autotransporter. EMBO. J. 25: 2297-2304.
Peterson, J.H., S. Hussain, and H.D. Bernstein. (2018). Identification of a novel post-insertion step in the assembly of a bacterial outer membrane protein. Mol. Microbiol. 110: 143-159.
Roggenkamp, A., N. Ackermann, C.A. Jacobi, K. Truelzsch, H. Hoffmann, and J. Heesemann. (2003). Molecular analysis of transport and oligomerization of the Yersinia enterocolitica adhesin YadA. J. Bacteriol. 185: 3735-3744.
Scarselli M., D. Serruto, P. Montanari, B. Capecchi, J. Adu-Bobie, D. Veggi, R. Rappuoli, M. Pizza, B. Aricò. (2006). Neisseria meningitidis NhhA is a multifunctional trimeric autotransporter adhesin. Mol. Microbiol. 61: 631-644.
Serruto, D., T. Spadafina, M. Scarselli, S. Bambini, M. Comanducci, S. Höhle, M. Kilian, E. Veiga, P. Cossart, M.R. Oggioni, S. Savino, I. Ferlenghi, A.R. Taddei, R. Rappuoli, M. Pizza, V. Masignani, and B. Aricò. (2009). HadA is an atypical new multifunctional trimeric coiled-coil adhesin of Haemophilus influenzae biogroup aegyptius, which promotes entry into host cells. Cell Microbiol 11: 1044-1063.
Sheets, A.J., S.A. Grass, S.E. Miller, and J.W. St Geme, 3rd. (2008). Identification of a novel trimeric autotransporter adhesin in the cryptic genospecies of Haemophilus. J. Bacteriol. 190: 4313-4320.
Tang, G., T. Ruiz, R. Barrantes-Reynolds, and K.P. Mintz. (2007). Molecular heterogeneity of EmaA, an oligomeric autotransporter adhesin of Aggregatibacter (Actinobacillus) actinomycetemcomitans. Microbiology. 153: 2447-2457.
Valle, J., A.N. Mabbett, G.C. Ulett, A. Toledo-Arana, K. Wecker, M. Totsika, M.A. Schembri, J.M. Ghigo, and C. Beloin. (2008). UpaG, a new member of the trimeric autotransporter family of adhesins in uropathogenic Escherichia coli. J. Bacteriol. 190: 4147-4161.
van Ulsen, P., K.M. Zinner, W.S.P. Jong, and J. Luirink. (2018). On display: autotransporter secretion and application. FEMS Microbiol. Lett. 365:.